Current Understandings of Core Pathways for the Activation of Mammalian Primordial Follicles
Current Understandings of Core Pathways for the Activation of Mammalian Primordial Follicles. Yu Zhao, et al. Cells. 2021 Jun;10(6):1491. PMC8231864, F1

PI3K/PTEN signaling controls the activation of primordial follicles in the ovary. In dormant oocytes (left), PTEN reverts PIP2 back to PIP3 and prevents follicular activation. The downstream transcription factor Foxo3 is expressed in the nucleus. In growing oocytes (right), the PI3K–Akt signaling pathway is activated by converting PIP2 to PIP3. PIP3 then recruits both PDK1 and Akt to the cell membrane where PDK1 phosphorylates and activates Akt, resulting in Foxo3 hyperphosphorylation and nuclear export, which triggers the activation of the primordial follicle.

Candidate Homo sapiens genes, from OCR of the figure and alias matching: PTEN, PDK1, AN
